# WARS1
Type: protein
Organism: Homo sapiens
Identifier: P23381
Protein name: Tryptophan--tRNA ligase, cytoplasmic

Curated causal relations that act on it:
1. ATF4 (Cyclic AMP-dependent transcription factor ATF-4) increases the expression of WARS1 by transcriptional regulation.
  Evidence (PMID 33384352; Homo sapiens): QRICH1 promotes the expression of translation-related genes. our combined ChIP-seq and RNA-seq analyses identified that QRICH1 and ATF4 were enriched at the promoters of these specific tRNA synthetases, and that ER stress positively regulated their transcription (Fig. 4I). Together, these findings suggest that QRICH1 and ATF4 modulate tRNA metabolic processes to promote secreted protein synthesis during ER stress.
2. QRICH1 (Transcriptional regulator QRICH1) increases the expression of WARS1 by transcriptional regulation.
  Evidence (PMID 33384352; Homo sapiens): QRICH1 promotes the expression of translation-related genes. our combined ChIP-seq and RNA-seq analyses identified that QRICH1 and ATF4 were enriched at the promoters of these specific tRNA synthetases, and that ER stress positively regulated their transcription (Fig. 4I). Together, these findings suggest that QRICH1 and ATF4 modulate tRNA metabolic processes to promote secreted protein synthesis during ER stress.